Gm55141 (MGI:MGI:6846755)
GO-CAM causal activity model. Organism: Mus musculus.

Annotated activities:
- MGI:6846755 acts causally upstream of or within response to bacterium [expression pattern: PMID 23012479]